# LIG4 mutation
KEGG variant 3981v1, Homo sapiens
Type: Loss of function
Gene: LIG4  DNA ligase 4

Variations
  mutations; OmimVar: 601837

Networks
  Double-strand break repair (nt06506)

Diseases
  LIG4 syndrome (H02015)

References
  Rucci F et al. Homozygous DNA ligase IV R278H mutation in mice leads to leaky SCID and represents a model for human LIG4 syndrome. Proc Natl Acad Sci U S A 107:3024-9 (2010) doi:10.1073/pnas.0914865107
